Tbx5 (MGI:MGI:102541)
Organism: Mus musculus
Type: Gene Ontology causal activity model

Annotated activities:
- Tbx5 has DNA binding [PMID 14978031]
- Tbx5 has DNA-binding transcription activator activity, RNA polymerase II-specific; input Gas1 [PMID 22898775]
- Tbx5 has DNA-binding transcription activator activity, RNA polymerase II-specific; input Cdk6 [PMID 22898775]
- Tbx5 has DNA-binding transcription activator activity, RNA polymerase II-specific; input Osr1 [PMID 22898775]
- Tbx5 has DNA-binding transcription factor activity [PMID 11572777]
- Tbx5 acts causally upstream of or within positive regulation of transcription by RNA polymerase II [PMID 16380715]
- Tbx5 acts causally upstream of or within embryonic limb morphogenesis [PMID 16380715]
- Tbx5 acts causally upstream of or within cardiac muscle cell differentiation (results in acquisition of features of cardiac muscle cell) [PMID 20691899]
- Tbx5 acts causally upstream of or within bundle of His development (results in development of atrioventricular bundle) [PMID 17604724]
- Tbx5 acts causally upstream of or within ventricular cardiac muscle tissue development (results in development of heart) [PMID 19084512]
- Tbx5 acts causally upstream of or within embryonic forelimb morphogenesis [PMID 11572777]
- Tbx5 acts causally upstream of or within positive regulation of cardiac muscle cell proliferation [PMID 19084512]
- Tbx5 acts causally upstream of or within endocardial cushion development (results in development of heart) [PMID 19084512]
- Tbx5 acts causally upstream of or within positive regulation of transcription by RNA polymerase II (occurs in cardiac muscle cell; input Myh7; input Tnnt2; input Tnni2) [PMID 24565863]
- Tbx5 acts causally upstream of or within positive regulation of secondary heart field cardioblast proliferation [PMID 22898775]
- Tbx5 acts causally upstream of or within regulation of DNA-templated transcription [PMID 16870172]
- Tbx5 acts causally upstream of or within lung development [PMID 12508227]
- Tbx5 acts causally upstream of or within positive regulation of DNA-templated transcription [PMID 11572777]
- Tbx5 acts causally upstream of or within heart development (results in development of impulse conducting system) [PMID 15289437]
- Tbx5 acts causally upstream of or within atrial septum morphogenesis [PMID 22898775]
- Tbx5 acts causally upstream of or within morphogenesis of an epithelium [PMID 12508227]
- Tbx5 acts causally upstream of or within forelimb morphogenesis [PMID 15621531]
- Tbx5 acts causally upstream of or within atrial septum development (results in development of heart) [PMID 19084512]
- Tbx5 acts causally upstream of or within pattern specification process (occurs in impulse conducting system) [PMID 15289437]
- Tbx5 acts causally upstream of or within heart development [PMID 16870172]
- Tbx5 acts causally upstream of or within atrioventricular valve morphogenesis [PMID 19084512]
- Tbx5 acts causally upstream of or within positive regulation of transcription by RNA polymerase II (input Id2) [PMID 17604724]
- Tbx5 has protein binding; input Uty [PMID 22192413]
- Tbx5 has protein binding; input Sall4 [PMID 16380715]
- Tbx5 has protein binding; input Nkx2-5 [PMID 11572777]
Other statements:
- Tbx5 (located in nucleus) [PMID 11572777]
- Tbx5 (part of transcription regulator complex) [PMID 18285513]